Curated chemical-gene interactions, Comparative Toxicogenomics Database
Organism: Rattus norvegicus

The compound results in increased expression of protein:
- Cyp2b1, Cyp3a2, Cyp4a1 (PMID 11552297)

The compound results in increased expression of mRNA:
- Cyp2b1 (PMID 11824557)

Compound: climbazole (MeSH C108286)
